Compound: L-Baikiain
KEGG compound C08268
Also called: 4,5-Dehydropipecolic acid

## Properties
- Formula: C6H9NO2
- Exact mass: 127.0633
- Mol weight: 127.14

## Cross-references
- CAS: 31456-71-0
- PubChem: 10467
- NIKKAJI: J544.804B
